Organism: Homo sapiens
Source: DisGeNet, disease

Members (33):
- ADORA1, ALOX5, ATF3, C3, CCL2, CCL7, CXCL2, CXCR2, EDN1, FGF21, FOS, GABRA6, HSPD1, ICAM1, IGF1, IL11, IL1B, IL22, IL6, IL6ST, JUNB, MMP9, NGF, PLAT, PLAU, PLD1, S100A5, SERPINH1, SOD2, SPHK2, STAT3, TNFAIP6, XDH

Category: Middle Cerebral Artery Embolus